Target: CSRP2
Organism: Homo sapiens
Identifier: Q16527
Protein name: Cysteine and glycine-rich protein 2

Regulation collected from pathway and interaction resources:
1. Signalling regulators without a cited paper, each activates CSRP2: ATF2 [Wang]
2. AR (Androgen receptor) regulates transcription of CSRP2 [HTRIdb; PMID 20610535]
3. CREB1 (Cyclic AMP-responsive element-binding protein 1) represses transcription of CSRP2 [TFactS; PMID 14973073]
4. SMAD2 (SMAD family member 2) induces transcription of CSRP2 [ExTRI, GEREDB, NTNU.Curated; PMID 16735029]
5. SMAD3 (SMAD family member 3) induces transcription of CSRP2 [ExTRI, GEREDB, NTNU.Curated; PMID 16735029]
6. SRF (Serum response factor) induces transcription of CSRP2 [ExTRI, NTNU.Curated; PMID 12791591]

Intercellular roles and location: intracellular